Pathway: coenzyme F420 biosynthesis
Organism: Methanoregula boonei (strain DSM 21154 / JCM 14090 / 6A8)

Class: Cofactor biosynthesis

Member: 2-phospho-L-lactate guanylyltransferase, gene cofC (Mboo_2198), UniProt A7IAF1, EC 2.7.7.68
  (2S)-2-phospholactate + GTP + H(+) = (2S)-lactyl-2-diphospho-5'-guanosine + diphosphate [RHEA:63424]
  Function: Guanylyltransferase that catalyzes the activation of (2S)-2-phospholactate (2-PL) as (2S)-lactyl-2-diphospho-5'-guanosine, via the condensation of 2-PL with GTP. It is involved in the biosynthesis of coenzyme F420, a hydride carrier cofactor.
  Evidence for the pathway: by sequence model
Member: 2-phospho-L-lactate transferase, gene cofD (Mboo_0117), UniProt A7I4I0, EC 2.7.8.28
  (2S)-lactyl-2-diphospho-5'-guanosine + 7,8-didemethyl-8-hydroxy-5-deazariboflavin = oxidized coenzyme F420-0 + GMP + H(+) [RHEA:63444]
  Cofactors: Mg(2+)
  Function: Catalyzes the transfer of the 2-phospholactate moiety from (2S)-lactyl-2-diphospho-5'-guanosine to 7,8-didemethyl-8-hydroxy-5-deazariboflavin (FO) with the formation of oxidized coenzyme F420-0 and GMP.
  Evidence for the pathway: by sequence model
